The mammalian target of rapamycin (mTOR) signaling pathway and crosstalk with the mitogen-activated protein kinase (MAPK) pathway and the phosphatidylinositol 3-kinase (PI3K) pathway
Genetics of pancreatic neuroendocrine tumors: implications for the clinic. Antonio Pea, et al. Expert Rev Gastroenterol Hepatol. ;9(11):1407-1419. PMC4890468, Figure 2

Schematic representation of the mammalian target of rapamycin (mTOR) signaling pathway and crosstalk with the mitogen-activated protein kinase (MAPK) pathway and the phosphatidylinositol 3-kinase (PI3K) pathway. The mTOR protein is present in two different complexes (mTORC1 and mTORC2) that are activated through two different signaling cascades. MTORC1 is the principal target of rapamycin analogs (rapalogs), including everolimus, while mTORC2 seems not to be sensitive to these agents. Inhibition of mTORC1 by everolimus might cause a lack of inactivation of IRS-1, resulting in an upregulation by feedback loop mechanisms of the PI3K and MAPK pathways. This seems to be one of the main mechanisms that leads to the development of resistance against mTOR inhibitors. (#) Genes with germline mutations characterizing inherited syndromes with predisposition to PanNETs. (*) Genes with somatic mutations found in sporadic PanNETs. Other abbreviations: 4E-BP1, eIF4E-binding protein 1;EGFR, epidermal growth factor receptor; ERK, extracellular signal–regulated kinase; IGFR, insulin- like growth factor receptor; IRS1, insulin receptor substrate 1; MEK, MAP–ERK kinase; PIP2, phosphatidylinositol (4,5)-biphosphate; PIP3, phosphatidylinositol (3,4,5)-triphosphate; PTEN, phosphatase and tensin homolog deleted at chromosome; S6K1, p70 S6 kinase 1; TSC, tuberous sclerosis complex.

Text mining of the figure suggests these Homo sapiens genes: EGFR, IRS1, PTEN, NF1, PHLDA3, TSC2, TSC1, MYC
